# First-generation tyrosine kinase inhibitor to BCR-ABL fusion
KEGG network element N10001, Homo sapiens
Type: Drug target

## Definition
Imatinib -| BCR-ABL1

## Steps
(1) Imatinib (Imatinib mesylate (USAN)) inhibits BCR-ABL1 (ABL1*).

## Variants
- 25v1  BCR-ABL1 fusion

## Perturbants
- D01441  Imatinib mesylate

## Genes
- ABL1; ABL proto-oncogene 1, non-receptor tyrosine kinase (GeneID 25)

## References
- Druker BJ et al. Effects of a selective inhibitor of the Abl tyrosine kinase on the growth of Bcr-Abl positive cells. Nat Med 2:561-6 (1996) PMID:8616716
- Carroll M et al. CGP 57148, a tyrosine kinase inhibitor, inhibits the growth of cells expressing BCR-ABL, TEL-ABL, and TEL-PDGFR fusion proteins. Blood 90:4947-52 (1997) PMID:9389713
